PMID:19362612mouseBrd2 LN
GO-CAM causal activity model. Organism: Mus musculus.

Activities:
1. activity of Brd2 [mutant phenotype: PMID 19362612]
   is causally upstream of or within neural tube closure [mutant phenotype: PMID 19362612]
2. activity of Brd2 [mutant phenotype: PMID 19362612]
   part of: regulation of gene expression (input Neurod4; input Slitrk6; input Olig3; input Csf3) [PMID 19362612]

Gene products: Brd2, Csf3, Neurod4, Olig3, Slitrk6